CERK, ceramide kinase (Homo sapiens)
====================================

Lipid-related gene in the LIPID MAPS Proteome Database (LMP002740). Gene ID 64781. UniProt Q8TCT0.

Synonyms: LK4; dA59H18.2; dA59H18.3; hCERK
Alternate names: ceramide kinase; lipid kinase 4; lipid kinase LK4; acylsphingosine kinase
Map Location: 22q13.31
EC Number: 2.7.1.138
Summary: CERK converts ceramide to ceramide 1-phosphate (C1P), a sphingolipid metabolite. Both CERK and C1P have been implicated in various cellular processes, including proliferation, apoptosis, phagocytosis, and inflammation (Kim et al., 2006 [PubMed 16488390]).[supplied by OMIM, Mar 2008]
Biophysicochemical Properties: pH dependence: Optimum pH is 6.0-7.5.;
Catalytic Activity: ATP + ceramide = ADP + ceramide 1-phosphate.
Cofactor: Name=Ca(2+); Xref=ChEBI
Cofactor: Name=Mg(2+); Xref=ChEBI
Enzyme Regulation: Inhibited by sulfatide.
Function: Catalyzes specifically the phosphorylation of ceramide to form ceramide 1-phosphate. Acts efficiently on natural and analog ceramides (C6, C8, C16 ceramides, and C8-dihydroceramide), to a lesser extent on C2-ceramide and C6-dihydroceramide, but not on other lipids, such as various sphingosines. Binds phosphoinositides.
Similarity: Contains 1 DAGKc domain. {ECO
Subcellular Location: Cytoplasm . Membrane ; Peripheral membrane protein .
Tissue Specificity: High level expression in heart, brain, skeletal muscle, kidney and liver; moderate in peripheral blood leukocytes and thymus; very low in spleen, small intestine, placenta and lung.
KEGG pathways: Sphingolipid metabolism
Reactome pathways: Glycosphingolipid metabolism
GO function: ATP binding (IEA); ceramide kinase activity (IDA); diacylglycerol kinase activity (IEA); magnesium ion binding (IDA); NAD+ kinase activity (IEA)
GO process: ceramide metabolic process (IDA); glycosphingolipid metabolic process (TAS); lipid phosphorylation (IDA); protein kinase C-activating G-protein coupled receptor signaling pathway (IEA); small molecule metabolic process (TAS); sphingolipid metabolic process (TAS)
GO component: integral component of membrane (IDA); mitochondrion (IEA); plasma membrane (TAS)
Domains: ATP-NAD kinase-like domain; Diacylglycerol kinase, catalytic domain; Pleckstrin homology domain